Relations of Homo sapiens MOGS in Recon X, through Pathway Commons
These relations were computed from reaction records, so a cited paper may support only one of the underlying steps.

MOGS catalyses a step that follows the step catalysed by DAD1 [PMID 8413235, 9367678]; DDOST [PMID 8413235, 9367678]; RPN1 [PMID 8413235, 9367678]; RPN2 [PMID 8413235, 9367678].
MOGS catalyses a step that precedes the step catalysed by G6PC1 [PMID 8384451, 11946414]; G6PC2 [PMID 8384451, 11946414]; G6PC3 [PMID 8384451, 11946414].
MOGS controls production of D-glucopyranose.